A biochemical reaction

Equation:
beta-D-Mannose <=> beta-D-Glucose

Compounds:
* beta-D-Glucose (C00221, C6H12O6)
* beta-D-Mannose (C02209, C6H12O6)

The reaction described above: beta-D-mannopyranose 2-epimerase
KEGG reaction R12664

Enzymes:
* mannose 2-epimerase (EC 5.1.3.44)
